MNXR205202: reaction in the MetaNetX namespace

Reaction: GDP + Lea glycolipid ((Gal)2 (Glc)1 (GlcNAc)1 (LFuc)1 (Cer)1) = GDP-L-fucose + Lc4Cer
Not balanced or not checked.
Compounds:
- GDP (MNXM1103285; chebi:58189), C10H12N5O11P2, charge -3, SMILES NC1=NC2=C(N=CN2[C@@H]2O[C@H](COP(=O)([O-])OP(=O)([O-])[O-])[C@@H](O)[C@H]2O)C(=O)N1
- Lea glycolipid ((Gal)2 (Glc)1 (GlcNAc)1 (LFuc)1 (Cer)1) (MNXM1563760; vmhM:M01860), C12H17N4O6S*3, charge 0, SMILES [*][C@H](NC(=O)[C@H]([*])NC(=O)[C@H]([*])NC(=O)C(CCSC)NC=O)C(=O)O
- GDP-L-fucose (MNXM1364175; chebi:17009), C16H25N5O15P2, charge 0, SMILES C[C@@H]1OC(OP(=O)(O)OP(=O)(O)OC[C@H]2O[C@@H](N3C=NC4=C3N=C(N)NC4=O)[C@H](O)[C@@H]2O)[C@@H](O)[C@H](O)[C@@H]1O
- Lc4Cer (MNXM1563978; vmhM:galacglcgalgluside_hs), C45H79N2O23*, charge 0, SMILES [*]C(=O)N[C@@H](CO[C@@H]1O[C@H](CO)[C@@H](O[C@@H]2O[C@H](CO)[C@H](O)[C@H](O[C@@H]3O[C@H](CO)[C@@H](O)[C@H](O[C@@H]4O[C@H](CO)[C@H](O)[C@H](O)[C@H]4O)[C@H]3NC(C)=O)[C@H]2O)[C@H](O)[C@H]1O)[C@H](O)/C=C/CCCCCCCCCCCCC

The same reaction in each source database:
- VMH HMR_0863: GDP-L-fucose(2-) + Lc4Cer => h + GDP + Lea glycolipid ((Gal)2 (Glc)1 (GlcNAc)1 (LFuc)1 (Cer)1)
